CVN293
Type: synthetic organic

Targets:
K2P13.1 [Kcnk13] (inhibitor, inhibition; pIC50 7.6; mouse; PMID 38746889)
K2P13.1 [KCNK13] (inhibitor, inhibition; pIC50 7.3; human; PMID 38746889)